dTDP-β-L-4-epi-vancosamine biosynthesis (MetaCyc pathway)

8 reactions in ModelSEED biochemistry, ordered through shared intermediates.

1. H+ + Glucose-1-phosphate + TTP <=> PPi + dTDPglucose
  dTTP:alpha-D-glucose-1-phosphate thymidylyltransferase, rxn01675; EC 2.7.7.24; dG'0 0.2 +/- 0.0 kcal/mol (openTECR)
2. dTDPglucose => H2O + dTDP-4-oxo-6-deoxy-D-glucose
  dTDPglucose 4,6-hydro-lyase, rxn01997; EC 4.2.1.46; dG'0 -9.4 +/- 0.8 kcal/mol (eQuilibrator)
3. dTDP-4-oxo-6-deoxy-D-glucose => H2O + dTDP 1-ester with (6R)-5,6-dihydro-4-hydroxy-6-methyl-5-oxo-2H-pyran
  R06428, rxn04290; EC 4.2.1.-
4. dTDP 1-ester with (6R)-5,6-dihydro-4-hydroxy-6-methyl-5-oxo-2H-pyran <=> dTDP-3,4-dioxo-2,6-dideoxy-D-glucose
  RXN-12943.c, rxn23266; dG'0 0.0 +/- 0.0 kcal/mol (eQuilibrator)
5. 2-Oxoglutarate + dTDP-3-amino-2,3,6-trideoxy-D-threo-hexopyranos-4-ulose <=> L-Glutamate + dTDP-3,4-dioxo-2,6-dideoxy-D-glucose
  unnamed reaction, rxn47370; dG'0 -6.4 +/- 0.6 kcal/mol (eQuilibrator)
6. S-Adenosyl-L-methionine + dTDP-3-amino-2,3,6-trideoxy-D-threo-hexopyranos-4-ulose <=> S-Adenosyl-homocysteine + H+ + dTDP-3-amino-2,3,6-trideoxy-C-methyl-D-erythro-hexopyranos-4-ulose
  R06627, rxn04476
7. dTDP-3-amino-2,3,6-trideoxy-C-methyl-D-erythro-hexopyranos-4-ulose <=> dTDP-L-4-oxovancosamine
  R06628, rxn04477; dG'0 0.0 +/- 0.0 kcal/mol (eQuilibrator)
8. NADPH + H+ + dTDP-L-4-oxovancosamine <=> NADP + dTDP-L-epivancosamine
  R06629, rxn04478; dG'0 -2.0 +/- 0.4 kcal/mol (eQuilibrator)

Classes: dTDP-sugar Biosynthesis; Sugar Nucleotide Biosynthesis; Sugar Biosynthesis; Carbohydrate Biosynthesis

Contains: dTDP-L-rhamnose biosynthesis